A KEGG ortholog group

[Pathways]
- Ribosome (map03010)

[Functional classification]
- KEGG Orthology (KO) > Brite Hierarchies > Protein families: genetic information processing > Ribosome
- Ribosome > Ribosomal proteins > Mitochondria/ Chloroplast > Large subunit
- Ribosomal proteins [br01610.html] > Ribosomal proteins in prokaryotes and eukaryotes

Name of this ortholog: large subunit ribosomal protein L55
KEGG ortholog K17436
Symbol: MRPL55

[Genes in model organisms]
- Homo sapiens (human): MRPL55
- Mus musculus (house mouse): Mrpl55
- Drosophila melanogaster (fruit fly): mRpL55
- Caenorhabditis elegans (nematode): mrpl-55
- Rattus norvegicus (rat): Mrpl55
- Danio rerio (zebrafish): mrpl55

[Cross-references]
- GO: 0005762

[References]
- Koc EC et al. The large subunit of the mammalian mitochondrial ribosome. Analysis of the complement of ribosomal proteins present. J Biol Chem 276:43958-69 (2001) doi:10.1074/jbc.M106510200
- Tselykh TV et al. The mitochondrial ribosome-specific MrpL55 protein is essential in Drosophila and dynamically required during development. Exp Cell Res 307:354-66 (2005) doi:10.1016/j.yexcr.2005.03.037
